Chromate reductase (chrR, b3713, UniProt P0AGE6)

Organism: Escherichia coli K-12 MG1655
EC: 1.6.5.2, 1.6.-.-
General function: xenobiotic metabolic process
Specific function: Involved in the protection against chromate toxicity. Catalyzes the transfer of three electrons to Cr(6+) producing Cr(3+) and one electron to molecular oxygen without producing the toxic Cr(5+) species and only producing a minimal amount of reactive oxygen species (ROS). It can also reduce quinones, potassium ferricyanide, 2,6-dichloroindophenol, V(5+), Mo(6+), methylene blue and cytochrome c. The quinone reductase activity may protect against oxidative stress by preventing redox cycling of quinones which would otherwise generate ROS and by maintaining a pool of reduced quinone in the cell that is able to quench ROS directly. It is able to use both NAD or NADP equally well.

Pathways
Ubiquinone and other terpenoid-quinone biosynthesis (ec00130)

Reactions
NADH + NADPH + Hydrogen ion + Quinone <=> NAD + NADP + Hydroquinone

Gene Ontology
Function: FMN binding; NAD(P)H dehydrogenase (quinone) activity; oxidoreductase activity; xenobiotic metabolic process